A pathway in Homo sapiens.

Steps of the pathway (the order is not curated; it follows the arrows of the diagram):
1. KE877: Inhibition, organic anion transporter 1 (OAT1) -> KE1096: Increased, blood uric acid concentration
2. KE1096: Increased, blood uric acid concentration is linked to [Purine metabolism and related disorders]
3. KE1096: Increased, blood uric acid concentration -> KE1392: Increase, Oxidative Stress
4. KE1096: Increased, blood uric acid concentration -> KE1102: Occurrence, tophi (urate) deposition
5. KE1392: Increase, Oxidative Stress is linked to [Oxidative damage response]
6. KE1392: Increase, Oxidative Stress is linked to [Oxidative stress response]
7. KE1392: Increase, Oxidative Stress is linked to [Molecular pathway for oxidative stress]
8. KE1392: Increase, Oxidative Stress -> KE1097: Occurrence, renal proximal tubular necrosis
9. KE1097: Occurrence, renal proximal tubular necrosis -> KE1096: Increased, blood uric acid concentration
10. KE1097: Occurrence, renal proximal tubular necrosis is linked to [Ferroptosis]
11. KE1097: Occurrence, renal proximal tubular necrosis -> KE1098: Increased, blood potassium concentration
12. KE1098: Increased, blood potassium concentration -> KE1106: Occurrence, cardiac arrhythmia
13. KE1106: Occurrence, cardiac arrhythmia -> KE351: Increased Mortality
14. KE1102: Occurrence, tophi (urate) deposition -> KE1097: Occurrence, renal proximal tubular necrosis

Also drawn, without a connecting line: KE360: Decrease, Population growth rate

Pathway name: Organic anion transporter (OAT1) inhibition leading to renal failure and mortality
Homo sapiens pathway, WikiPathways WP5672
Classified as: kidney disease pathway

Molecular Adverse Outcome Pathway for AOP 138, "Organic anion transporter (OAT1) inhibition leading to renal failure and mortality". Key Event nodes and the relationships between them are from AOP-Wiki RDF 97191db (2026-08-01); the green pathway nodes are the molecular pathways mapped to each Key Event and approved in the molAOP Builder (snapshot 2026-08-13).

Linked pathways: Oxidative damage response; Ferroptosis; Purine metabolism and related disorders; Oxidative stress response; Molecular pathway for oxidative stress
Notes on components:
- [Oxidative damage response]: molAOP Builder mapping: high confidence, responsive connection; assessment relationship=responsive, basis=known, specificity=includes, coverage=minor; approved 2026-07-29T16:47:55.081287
- [Ferroptosis]: molAOP Builder mapping: high confidence, causative connection; assessment relationship=causative, basis=likely, specificity=includes, coverage=keysteps; approved 2026-07-29T17:45:01.594063
- [Purine metabolism and related disorders]: molAOP Builder mapping: high confidence, causative connection; assessment relationship=causative, basis=known, specificity=includes, coverage=minor; approved 2026-08-11T12:25:30.139947
- [Oxidative stress response]: molAOP Builder mapping: high confidence, responsive connection; assessment relationship=None, basis=None, specificity=None, coverage=None; approved 2026-03-03T11:59:04.831564
- [Molecular pathway for oxidative stress]: molAOP Builder mapping: high confidence, other connection; assessment relationship=None, basis=None, specificity=None, coverage=None; approved 2026-03-03T08:48:52.213466
References:
- Martens M et al. (2022) Providing Adverse Outcome Pathways from the AOP-Wiki in a Semantic Web Format to Increase Usability and Accessibility of the Content Appl In Vitro Toxicol. PMID 35388368
- Martens M et al. (2018) Introducing WikiPathways as a Data-Source to Support Adverse Outcome Pathways for Regulatory Risk Assessment of Chemicals and Nanomaterials Front Genet. PMID 30622555